# MICAL2
Organism: Homo sapiens
Identifier: O94851
Protein name: [F-actin]-monooxygenase MICAL2

Regulation collected from pathway and interaction resources:
1. AR (Androgen receptor) regulates transcription of MICAL2 [HTRIdb, JASPAR, ReMap, DoRothEA confidence C; PMID 20610535]
2. FOXP3 (Forkhead box protein P3) regulates transcription of MICAL2 [HTRIdb; PMID 20554955]
3. Binding partners, no direction known: RAB1B [HINT, HPRD; PMID 15694364, 27552051]

Intercellular roles and location: intracellular